# elongation factor 1 alpha-like protein
KEGG ortholog K14416
Symbol: HBS1

## Pathways
- mRNA surveillance pathway (map03015)
- Legionellosis (map05134)

## Functional classification
- KEGG Orthology (KO) > Brite Hierarchies > Protein families: genetic information processing > Messenger RNA biogenesis
- Messenger RNA biogenesis > Eukaryotic type > mRNA surveillance and transport factors > Transport factors > Other transport factors

## Genes in model organisms
- Homo sapiens (human): HBS1L
- Mus musculus (house mouse): Hbs1l
- Drosophila melanogaster (fruit fly): HBS1
- Caenorhabditis elegans (nematode): hbs-1
- Saccharomyces cerevisiae (budding yeast): HBS1
- Arabidopsis thaliana (thale cress): AT5G10630
- Rattus norvegicus (rat): Hbs1l
- Danio rerio (zebrafish): hbs1l
- Schizosaccharomyces pombe (fission yeast): hbs1
- Oryza sativa japonica (Japanese rice): 4326095, 4336848, 4337409

## References
- Saito S et al. The Hbs1-Dom34 protein complex functions in non-stop mRNA decay in mammalian cells. J Biol Chem 288:17832-43 (2013) doi:10.1074/jbc.M112.448977
- Doma MK and Parker R. Endonucleolytic cleavage of eukaryotic mRNAs with stalls in translation elongation. Nature 440:561-4 (2006) doi:10.1038/nature04530
